Pathway figure: mTOR signaling pathway in cells
Paper: The mTOR Signaling Pathway: Key Regulator and Therapeutic Target for Heart Disease. Jieyu Wang, et al. Biomedicines. 2025 Feb;13(2). PMC11853667, F1
Candidate Homo sapiens genes, from OCR of the figure and alias matching: PTEN, RICTOR, MLST8, MTOR, WNT3A, TSC1, TSC2, RHEB, ULK1

Caption: mTOR signaling pathway in cells. The mTOR’s structure and function as well as the regulatory mechanisms of its associated signaling pathways are illustrated
